pkdccb (ZFIN:ZDB-GENE-130530-599)
Organism: Danio rerio
Type: Gene Ontology causal activity model

Annotated activities:
- pkdccb acts causally upstream of or within embryonic cranial skeleton morphogenesis [mutant phenotype: PMID 23559552]